# periplasmic protein TonB
KEGG ortholog K03832
Symbol: tonB

Functional classification:
KEGG Orthology (KO) > Brite Hierarchies > Protein families: signaling and cellular processes > Transporters
Transporters > Other transporters > Electrochemical potential-driven transporters

Genes in model organisms:
Escherichia coli K-12 MG1655: tonB
Pseudomonas aeruginosa PAO1: tonB2, tonB3, PA0695, tonB1

Cross-references:
COG: COG0810
TC: 2.C.1.1

References:
Krewulak KD and Vogel HJ. TonB or not TonB: is that the question? Biochem Cell Biol 89:87-97 (2011) PMID:21455261
